# gabR regulon

Organism: Bacillus subtilis 168
Source: SubtiWiki

transcription regulator

Activated targets (2):
- gabD (BSU_03910), succinate-semialdehyde dehydrogenase (NADP)
Operon gabT-gabD
  - gabT (BSU_03900), gamma-aminobutyrate transaminase

Repressed targets (1):
- gabR (BSU_03890), transcription regulator: negative autoregulation

Regulator gene: transcriptional regulator (GntR/MocR family) with PLP binding site (GabR-GABA-PLP aldimine)
Function: regulation of gamma-amino butyric acid utilization
Locus: BSU_03890
